Candidate Homo sapiens genes, from OCR of the figure and alias matching: SAMD9L, EXO1, CD63, CD9, CD81

Caption: The two major categories of EVs are ectosomes and exosomes. Ectosomes are released through plasma membrane budding and are in the size range of ~50 nm to 1 μm. Exosomes originate from the endosomal pathway by the formation of the ESEs, LSEs, and ultimately MVBs, which contain ILVs. When MVBs fuse with the plasma membrane, exosomes are released (size range ~40 to 160 nm). Exosomes can be a highly heterogeneous population and have distinct abilities to induce a complex biological response. The heterogeneity of exosomes may be conceptualized on the basis of their size, content (cargo), functional impact on recipient cells, and cell of origin (source). Distinct combinations of these characteristics give rise to a complex heterogeneity of exosomes.
Paper: The biology, function, and biomedical applications of exosomes. Raghu Kalluri, et al. Science. ;367(6478):eaau6977. PMC7717626, F1
Pathway figure: Identity and the heterogeneity of extracellular vesicles and exosomes
